carboxyphosphamide:NAD+ oxidoreductase
KEGG reaction R08282

## Equation
Aldophosphamide + NAD+ + H2O <=> Carboxyphosphamide + NADH + H+

## Compounds
  H2O (C00001, H2O)
  NAD+ (C00003, C21H28N7O14P2)
  NADH (C00004, C21H29N7O14P2)
  H+ (C00080, H)
  Aldophosphamide (C07645, C7H15Cl2N2O3P)
  Carboxyphosphamide (C07646, C7H15Cl2N2O4P)

## Substrate-product pairs
  NAD+ / NADH (RC00001)
  Aldophosphamide / Carboxyphosphamide (RC00080)

## Pathways
  Drug metabolism - cytochrome P450 (map00982)

## Enzymes
  aldehyde dehydrogenase [NAD(P)+] (EC 1.2.1.5)

## Orthologs
  aldehyde dehydrogenase (NAD(P)+) (ALDH3, K00129): human ALDH3A1, ALDH1A3, ALDH3B1, ALDH3B2

## Comment
  NADP+ (see R08283)
